BREAKFIELD_ADJUSTED_XXX-MIR172DX2
Arabidopsis thaliana, PlantGSEA

Predicted and Adjusted targets of ath-miR172d-star according to Breakfield et al., Genome Research 2011.

Collection: other

Genes (12):
AT1G49015, AT3G05050, SAHH2, LIG1, NAC038, AT1G65920, AT1G70780, AT4G37895, AT4G01400, BGLU18, PBG1, AT5G35180
